kif23 (ZFIN:ZDB-GENE-991019-4)
Organism: Danio rerio
Type: Gene Ontology causal activity model

Annotated activities:
- kif23 acts causally upstream of or within mitotic cytokinesis [PMID 11842131]
- kif23 acts causally upstream of or within vesicle transport along microtubule [PMID 18313658]
- kif23 acts causally upstream of or within cleavage furrow formation [PMID 18313658]
- kif23 acts causally upstream of or within embryonic cleavage [PMID 11842131]
Other statements:
- kif23 (located in cleavage furrow) [PMID 18313658]
- kif23 (located in cytoplasm) [PMID 18313658]
- kif23 (located in microtubule) [PMID 11842131]
- kif23 (located in nucleus) [PMID 11842131]